MNXR146601: Tryptophane-tRNA ligase, chloroplast

Reaction: diphosphate (MNXM11) + AMP (MNXM728294) + L-Tryptophanyl-tRNA(Trp) (MNXM741200) = ATP (MNXM3) + L-tryptophan (MNXM741553) + a tRNATrp (MNXM90755)
Not balanced or not checked.
Compounds:
- diphosphate (MNXM11; chebi:33019), HO7P2, charge -3, SMILES [H]OP(=O)([O-])OP(=O)([O-])[O-]
- AMP (MNXM728294; chebi:456215), C10H12N5O7P, charge -2, SMILES NC1=NC=NC2=C1N=CN2[C@@H]1O[C@H](COP(=O)([O-])[O-])[C@@H](O)[C@H]1O
- L-Tryptophanyl-tRNA(Trp) (MNXM741200; biggM:trptrna), C21H22N7O4*, charge 0, SMILES [*]CC1OC(N2C=NC3=C2N=CN=C3N)C(OC(=O)C(N)CC2=CNC3=C2C=CC=C3)C1O
- ATP (MNXM3; chebi:30616), C10H12N5O13P3, charge -4, SMILES NC1=NC=NC2=C1N=CN2[C@@H]1O[C@H](COP(=O)([O-])OP(=O)([O-])OP(=O)([O-])[O-])[C@@H](O)[C@H]1O
- L-tryptophan (MNXM741553; chebi:57912), C11H12N2O2, charge 0, SMILES [NH3+][C@@H](CC1=CNC2=C1C=CC=C2)C(=O)[O-]
- a tRNATrp (MNXM90755; metacycM:TRP-tRNAs), C28H34N11O21P3*, charge -3, SMILES [*]OP(=O)([O-])OC[C@H]1O[C@@H](N2C=CC(N)=NC2=O)[C@H](O)[C@@H]1OP(=O)([O-])OC[C@H]1O[C@@H](N2C=CC(N)=NC2=O)[C@H](O)[C@@H]1OP(=O)([O-])OC[C@H]1O[C@@H](N2C=NC3=C(N)N=CN=C32)[C@H](O)[C@@H]1O
EC numbers: 6.1.1.2 (tryptophan--tRNA ligase)

The same reaction in each source database:
- BiGG TRPTL_h (Tryptophane-tRNA ligase, chloroplast): AMP C10H12N5O7P + Diphosphate + L-Tryptophanyl-tRNA(Trp) = ATP C10H12N5O13P3 + L-Tryptophan + TRNA(Trp)
- BiGG TRPTRS (Tryptophanyl-tRNA synthetase): AMP C10H12N5O7P + Diphosphate + L-Tryptophanyl-tRNA(Trp) = ATP C10H12N5O13P3 + TRNA(Trp) + L-Tryptophan
- BiGG TRPTRS_1 (Tryptophanyl tRNA synthetase): AMP C10H12N5O7P + H+ + Diphosphate + L-Tryptophanyl-tRNA(Trp) = ATP C10H12N5O13P3 + TRNA(Trp) + L-Tryptophan
- BiGG TRPTRSm (Tryptophanyl tRNA synthetase mitochondrial): AMP C10H12N5O7P + Diphosphate + L-Tryptophanyl-tRNA(Trp) = ATP C10H12N5O13P3 + TRNA(Trp) + L-Tryptophan
